Module: Ethynylserine biosynthesis, lysine => ethynylserine
KEGG module M00906
Class: Pathway modules > Biosynthesis of other secondary metabolites > Biosynthesis of other bacterial compounds

Reaction steps:
1. L-Lysine => 4-Chloro-L-lysine. L-Lysine + 2-Oxoglutarate + Oxygen + Cl- + H+ <=> 4-Chloro-L-lysine + Succinate + CO2 + H2O (R12407, EC 1.14.20.-); catalysed by L-lysine 4-chlorinase (besD, K23669).
2. 4-Chloro-L-lysine => 2-Amino-4-chloro-4-pentenoic acid. 4-Chloro-L-lysine + Reduced acceptor + Oxygen <=> 2-Amino-4-chloro-4-pentenoic acid + Acceptor + Formaldehyde + Ammonia + H2O (R12408, EC 1.14.99.-); catalysed by 4-chloro-allylglycine synthase (besC, K23670).
3. 2-Amino-4-chloro-4-pentenoic acid => L-Propargylglycine. 2-Amino-4-chloro-4-pentenoic acid <=> L-Propargylglycine + Cl- + H+ (R12409, EC 4.5.1.-); catalysed by L-2-amino-4-chloropent-4-enoate dechlorinase/desaturase (besB, K23671).
4. L-Propargylglycine => gamma-L-Glutamyl-L-propargylglycine. L-Propargylglycine + L-Glutamate <=> gamma-L-Glutamyl-L-propargylglycine (R12410, EC 6.3.2.-); catalysed by L-propargylglycine--L-glutamate ligase (besA, K23672).
5. gamma-L-Glutamyl-L-propargylglycine => L-gamma-Glutamyl-(3R)-L-beta-ethynylserine. gamma-L-Glutamyl-L-propargylglycine + 2-Oxoglutarate + Oxygen <=> L-gamma-Glutamyl-(3R)-L-beta-ethynylserine + Succinate + CO2 (R12411, EC 1.14.11.-); catalysed by L-gamma-glutamyl-L-propargylglycine hydroxylase (besE, K23673).
6. L-gamma-Glutamyl-(3R)-L-beta-ethynylserine => L-beta-Ethynylserine. L-gamma-Glutamyl-(3R)-L-beta-ethynylserine + H2O <=> L-beta-Ethynylserine + L-Glutamate (R12412).

Required orthologs, block by block:
1. L-lysine 4-chlorinase (besD, K23669)
2. 4-chloro-allylglycine synthase (besC, K23670)
3. L-2-amino-4-chloropent-4-enoate dechlorinase/desaturase (besB, K23671)
4. L-propargylglycine--L-glutamate ligase (besA, K23672)
5. L-gamma-glutamyl-L-propargylglycine hydroxylase (besE, K23673)

Logical definition:
K23669 K23670 K23671 K23672 K23673

Organisms with the complete set:
  2 genomes: Bacteria 2
  Including Streptantibioticus cattleyicolor NRRL 8057 = DSM 46488, Streptantibioticus cattleyicolor NRRL 8057 = DSM 46488

Pathways:
  Biosynthesis of various other secondary metabolites (map00997)
  Metabolic pathways (map01100)
  Biosynthesis of secondary metabolites (map01110)

References:
  Marchand JA et al. Discovery of a pathway for terminal-alkyne amino acid biosynthesis. Nature 567:420-424 (2019) doi:10.1038/s41586-019-1020-y
